MNXR163152: Transport of TyrTrpPhe, Extracellular

Reaction: PMF [side 1] + Tyr-Trp-Phe [side 1] = PMF [side 2] + Tyr-Trp-Phe [side 2]
Mass and charge balanced. Transport between compartments.
Compounds:
- PMF (MNXM01; mnx:PMF), H, charge 1, SMILES [H+]
- Tyr-Trp-Phe (MNXM744968; chebi:166008), C29H30N4O5, charge 0, SMILES N[C@@H](CC1=CC=C(O)C=C1)C(=O)N[C@@H](CC1=CNC2=C1C=CC=C2)C(=O)N[C@@H](CC1=CC=CC=C1)C(=O)O

The same reaction in each source database:
- BiGG TYRTRPPHEt (Transport of TyrTrpPhe, Extracellular): H+ [cytosol] + Tyrosyl-Tryptophanyl-Phenylalanine [cytosol] = H+ [extracellular] + Tyrosyl-Tryptophanyl-Phenylalanine [extracellular]
